Estrogens
Sus scrofa, Comparative Toxicogenomics Database, MeSH D004967

Estrogens affects the expression of protein:
- CRABP1 (PMID 11833939)
